Organism: Mus musculus

Receptors in cell-cell communication lists:
1. Ddr1 (Epithelial discoidin domain-containing receptor 1): listed by Skelly 2018

Ligand: 2300002M23Rik